MNXR166763: (-)-endo-fenchol dehydrogenase

Reaction: NADH (MNXM10) + H(+) (MNXM1) + (1S,4R)-fenchone (MNXM4162) = (1S,2S,4R)-endo-fenchol (MNXM1371317) + NAD(+) (MNXM8)
Mass and charge balanced.
Compounds:
- NADH (MNXM10; chebi:57945), C21H27N7O14P2, charge -2, SMILES NC(=O)C1=CN([C@@H]2O[C@H](COP(=O)([O-])OP(=O)([O-])OC[C@H]3O[C@@H](N4C=NC5=C4N=CN=C5N)[C@H](O)[C@@H]3O)[C@@H](O)[C@H]2O)C=CC1
- H(+) (MNXM1; mnx:PROTON), H, charge 1, SMILES [H+]
- (1S,4R)-fenchone (MNXM4162; chebi:165), C10H16O, charge 0, SMILES CC1(C)C(=O)[C@@]2(C)CC[C@@H]1C2
- (1S,2S,4R)-endo-fenchol (MNXM1371317; chebi:15405), C10H18O, charge 0, SMILES CC1(C)[C@@H]2CC[C@@](C)(C2)[C@@H]1O
- NAD(+) (MNXM8; chebi:57540), C21H26N7O14P2, charge -1, SMILES NC(=O)C1=CC=C[N+]([C@@H]2O[C@H](COP(=O)([O-])OP(=O)([O-])OC[C@H]3O[C@@H](N4C=NC5=C4N=CN=C5N)[C@H](O)[C@@H]3O)[C@@H](O)[C@H]2O)=C1
EC numbers: 1.1.1.322 ((-)-endo-fenchol dehydrogenase)

The same reaction in each source database:
- Rhea 32331: (1S,2S,4R)-endo-fenchol + NAD(+) = (1S,4R)-fenchone + NADH + H(+)
